2',3'-Cyclic CMP (cpd01571) in ModelSEED biochemistry

formula C9H11N3O7P, charge -1, mass 304.0; SMILES Nc1ccn([C@@H]2O[C@H](CO)[C@H]3OP(=O)([O-])O[C@H]32)c(=O)n1; InChIKey NMPZCCZXCOMSDQ-XVFCMESISA-M

Synonyms: 2',3'-cyclophospho-CMP; cyclic cytidine 2',3'-monophosphate; cytidine 2',3'-cyclic monophosphate; cytidine 2',3'-cyclic monophosphate (1-); cytidine 2',3'-phosphate

KEGG C02354; MetaCyc CPD-3713; ChEBI 60877; BiGG 23ccmp

Formed in:
- 2',3'-Cyclic CMP [inside] <=> 2',3'-Cyclic CMP [outside] (rxn07926)
- H+ [outside] + 2',3'-Cyclic CMP [outside] <=> H+ [inside] + 2',3'-Cyclic CMP [inside] (rxn11401)
Consumed in:
- H2O + 2',3'-Cyclic CMP => H+ + 3'-CMP (rxn02762, EC 3.1.4.16)
- H2O + 2',3'-Cyclic CMP => H+ + 2'-Cytidylic acid (rxn17867, EC 3.1.4.37)